Most significantly-enriched KEG signaling pathways
A novel electro-chemotactic approach to impact the directional migration of transplantable retinal progenitor cells. Shawn Mishra, et al. Exp Eye Res. ;185:107688-107688. PMC6698415, Figure 9

Most significantly-enriched KEG signaling pathways. Pathways have been condensed to most impacted signaling components for clarity. (A) Rap1 signaling pathway and (B) Adherens junction signaling pathway.
